# CTBP1 (C-terminal binding protein 1)

Organism: Homo sapiens
Source: CollecTRI2
Regulator class: transcription cofactor
Content: signed links from curated resources and from text mining of abstracts (ExTRI2); counts in brackets are statements of an increase or a decrease

Activated targets (28):
- ABCB1 (ATP binding cassette subfamily B member 1): ExTRI2 (8 up, 1 down); PMID 17662696, 33391445
- ADRA1B (adrenoceptor alpha 1B): ExTRI2; PMID 9106618
- ADRA2A (adrenoceptor alpha 2A): ExTRI2; PMID 9422350
- AGPAT4 (1-acylglycerol-3-phosphate O-acyltransferase 4): ExTRI2 (3 up, 0 down); PMID 27401954, 31428612
- ASAH1 (N-acylsphingosine amidohydrolase 1): ExTRI2 (2 up, 0 down); PMID 7476915, 16256208
- BCL2 (BCL2 apoptosis regulator): ExTRI2; PMID 22248722
- BDNF (brain derived neurotrophic factor): ExTRI2 (2 up, 0 down); PMID 35925485
- BIK (BCL2 interacting killer): ExTRI2; PMID 33613771
- CCN2 (cellular communication network factor 2): ExTRI2; PMID 29107793
- CREB1 (cAMP responsive element binding protein 1): ExTRI2; PMID 35925485
- CTBP2 (C-terminal binding protein 2): ExTRI2; PMID 12508276
- EGR1 (early growth response 1): ExTRI2; PMID 11072104
- ENPP2 (ectonucleotide pyrophosphatase/phosphodiesterase 2): ExTRI2; PMID 22301782
- FOS (Fos proto-oncogene, AP-1 transcription factor subunit): ExTRI2 (2 up, 0 down); PMID 9600780, 11072104
- IKZF1 (IKAROS family zinc finger 1): ExTRI2; PMID 22301782
- IL1B (interleukin 1 beta): ExTRI2; PMID 12271472
- KCNQ5 (potassium voltage-gated channel subfamily Q member 5): ExTRI2; PMID 30061510
- MMP2 (matrix metallopeptidase 2): ExTRI2; PMID 28927156
- MMP9 (matrix metallopeptidase 9): ExTRI2; PMID 28927156, 18940814
- NPPA (natriuretic peptide A): ExTRI2; PMID 16501029
- PLD1 (phospholipase D1): ExTRI2 (3 up, 0 down); PMID 19322195
- PPARGC1A (PPARG coactivator 1 alpha): ExTRI2 (2 up, 0 down); PMID 17446185, 19907002
- RAD51 (RAD51 recombinase): ExTRI2 (6 up, 1 down); PMID 34630717, 32124501
- TNFRSF11B (TNF receptor superfamily member 11b): ExTRI2; PMID 19334040
- TNFSF11 (TNF superfamily member 11): ExTRI2; PMID 19334040
- UCP1 (uncoupling protein 1): ExTRI2 (7 up, 1 down); PMID 29715048, 37607030, 37034582, 36551887, 37583071
- VEGFA (vascular endothelial growth factor A): ExTRI2 (2 up, 0 down); PMID 29107793, 38067204
- VIM (vimentin): ExTRI2; PMID 27160109

Repressed targets (52):
- PMAIP1 (phorbol-12-myristate-13-acetate-induced protein 1): ExTRI2 (1 up, 2 down); PMID 27409664, 33613771
- CDKN2A (cyclin dependent kinase inhibitor 2A): ExTRI2, SIGNOR (0 up, 6 down); PMID 23303449, 30262996
- RETN (resistin): NTNU Curated; PMID 19564408
- CDH1 (cadherin 1): ExTRI2, SIGNOR (0 up, 18 down); PMID 21681822, 27160109, 36764210, 30262996, 21278922, 12769861, 15542832, 34586741 and 4 more
- FOXO3 (forkhead box O3): ExTRI2; PMID 31074088
- LGALS4 (galectin 4): ExTRI2; PMID 18524818
- BRCA1 (BRCA1 DNA repair associated): ExTRI2, TRRUST, SIGNOR (0 up, 13 down); PMID 20818429, 23303449, 21681822, 24280726
- ARL6IP5 (ARF like GTPase 6 interacting protein 5): ExTRI2; PMID 37240137
- KRT4 (keratin 4): ExTRI2; PMID 19751731
- AP2A1 (adaptor related protein complex 2 subunit alpha 1): ExTRI2 (1 up, 2 down); PMID 11373277
- AXIN2 (axin 2): ExTRI2; PMID 12711682
- VDR (vitamin D receptor): ExTRI2, SIGNOR (0 up, 5 down); PMID 18485278
- LEP (leptin): ExTRI2; PMID 37583071
- AGT (angiotensinogen): NTNU Curated; PMID 19564408
- MAT1A (methionine adenosyltransferase 1A): ExTRI2 (0 up, 3 down); PMID 37230466
- RAC1 (Rac family small GTPase 1): ExTRI2; PMID 23475202
- CLDN7 (claudin 7): ExTRI2, TRRUST, SIGNOR (0 up, 5 down); PMID 19277896
- CLCA2 (chloride channel accessory 2): ExTRI2 (0 up, 4 down); PMID 29536528
- CYP19A1 (cytochrome P450 family 19 subfamily A member 1): ExTRI2 (1 up, 2 down); PMID 30152543
- CDKN1A (cyclin dependent kinase inhibitor 1A): ExTRI2 (0 up, 9 down); PMID 24280726, 20711239, 30262996, 34586741, 31074088, 27562971, 22277651, 27409664
- ECT2 (epithelial cell transforming 2): ExTRI2; PMID 31597755
- ID1 (inhibitor of DNA binding 1): ExTRI2; PMID 16840720
- CD40 (CD40 molecule): ExTRI2; PMID 31365872
- BAX (BCL2 associated X, apoptosis regulator): ExTRI2 (1 up, 6 down); PMID 31074088, 30262996, 21278922, 23291169, 33613771, 22248722
- DKK1 (dickkopf Wnt signaling pathway inhibitor 1): ExTRI2 (0 up, 2 down); PMID 24469828, 23303816
- KRT18 (keratin 18): ExTRI2, TRRUST (0 up, 2 down); PMID 15831101
- UBE2D3 (ubiquitin conjugating enzyme E2 D3): ExTRI2, SIGNOR (0 up, 4 down); PMID 21044962
- MIA (MIA SH3 domain containing): ExTRI2 (0 up, 3 down); PMID 12384563
- BRCA2 (BRCA2 DNA repair associated): ExTRI2, TRRUST (0 up, 2 down); PMID 18765668, 17194444
- IL6 (interleukin 6): ExTRI2; PMID 21187140, 31151520
- MYOG (myogenin): ExTRI2 (2 up, 2 down); PMID 26416879
- MIR34A (microRNA 34a): ExTRI2; PMID 29025958
- MPC2 (mitochondrial pyruvate carrier 2): ExTRI2; PMID 30356033
- SMURF2 (SMAD specific E3 ubiquitin protein ligase 2): ExTRI2; PMID 37795602
- TP53 (tumor protein p53): ExTRI2; PMID 27409664
- PTEN (phosphatase and tensin homolog): ExTRI2 (0 up, 2 down); PMID 30262996, 31074088
- PERP (p53 apoptosis effector related to PMP22): ExTRI2; PMID 27562971
- CCL2 (C-C motif chemokine ligand 2): ExTRI2; PMID 34593796
- SI (sucrase-isomaltase): ExTRI2; PMID 31151520
- GAS5 (growth arrest specific 5): ExTRI2; PMID 31337976
- DLX3 (distal-less homeobox 3): ExTRI2; PMID 24280726
- HDAC2 (histone deacetylase 2): ExTRI2; PMID 37365243
- BBC3 (BCL2 binding component 3): ExTRI2; PMID 30262996
- ATXN1 (ataxin 1): ExTRI2; PMID 36629882
- MAP3K3 (mitogen-activated protein kinase kinase kinase 3): ExTRI2; PMID 34887384
- MAGT1 (magnesium transporter 1): ExTRI2; PMID 19751731
- CYP17A1 (cytochrome P450 family 17 subfamily A member 1): ExTRI2 (2 up, 3 down); PMID 18184656
- SPRY2 (sprouty RTK signaling antagonist 2): ExTRI2; PMID 22301782
- GRK2 (G protein-coupled receptor kinase 2): ExTRI2 (1 up, 1 down); PMID 11509486, 9788834, 33466800, 10441103
- IL4 (interleukin 4): ExTRI2 (0 up, 6 down); PMID 19275882
- ZEB1 (zinc finger E-box binding homeobox 1): ExTRI2 (2 up, 1 down); PMID 37138491, 10567582
- BCL2L11 (BCL2 like 11): ExTRI2 (0 up, 6 down); PMID 30262996, 31074088, 33613771

Targets with no sign in the literature, given a positive sign by the database's default rules (20):
- AR (androgen receptor): ExTRI2; PMID 25552498
- STMN1 (stathmin 1): ExTRI2; PMID 29025958
- MIR378A (microRNA 378a): ExTRI2; PMID 29568399
- COL17A1 (collagen type XVII alpha 1 chain): ExTRI2; PMID 29568399
- ADRB1 (adrenoceptor beta 1): ExTRI2; PMID 27354517
- RAP1A (RAP1A, member of RAS oncogene family): ExTRI2; PMID 23266473
- PRSS2 (serine protease 2): ExTRI2; PMID 29568399
- IL2 (interleukin 2): ExTRI2; PMID 19103759
- TNF (tumor necrosis factor): ExTRI2; PMID 32451082
- HRAS (HRas proto-oncogene, GTPase): ExTRI2; PMID 23266473
- SATB1 (SATB homeobox 1): ExTRI2; PMID 19103759
- RAPGEF3 (Rap guanine nucleotide exchange factor 3): ExTRI2; PMID 33466800
- FABP4 (fatty acid binding protein 4): ExTRI2; PMID 29568399
- ITGB4 (integrin subunit beta 4): ExTRI2; PMID 29568399
- ADRB2 (adrenoceptor beta 2): ExTRI2; PMID 19156400
- GRK5 (G protein-coupled receptor kinase 5): ExTRI2; PMID 33466800
- HMOX1 (heme oxygenase 1): ExTRI2; PMID 27562971
- MIR940 (microRNA 940): ExTRI2; PMID 31165609
- ITGB6 (integrin subunit beta 6): ExTRI2; PMID 29568399
- CNOT3 (CCR4-NOT transcription complex subunit 3): ExTRI2; PMID 31231471
